KCS4, 3-ketoacyl-CoA synthase 4 (Arabidopsis thaliana)

Lipid-related gene in the LIPID MAPS Proteome Database (LMP009704). Gene ID 838528. UniProt Q9LN49.

Synonyms: 3-ketoacyl-CoA synthase 4; F18O14.21; F18O14_21; KCS4
Alternate names: 3-ketoacyl-CoA synthase 4
EC Number: 2.3.1.199
Summary: Encodes KCS4, a member of the 3-ketoacyl-CoA synthase family involved in the biosynthesis of VLCFA (very long chain fatty acids).
Catalytic Activity: A very-long-chain acyl-CoA + malonyl-CoA = CoA + a very-long-chain 3-oxoacyl-CoA + CO(2).
Induction: Repressed by herbicides such as flufenacet and benfuresate. {ECO:0000269 PubMed:12916765}.
Pathway: Lipid metabolism; fatty acid biosynthesis.
Similarity: Belongs to the chalcone/stilbene synthases family. {ECO:0000305}.
Similarity: Contains 1 FAE (fatty acid elongase) domain. {ECO:0000305}.
Subcellular Location: Membrane {ECO:0000305}; Multi-pass membrane protein {ECO:0000305}.
KEGG pathways: Biosynthesis of secondary metabolites; Fatty acid elongation
BioCyc pathways: phosphatidylcholine acyl editing
GO function: transferase activity, transferring acyl groups other than amino-acyl groups (IEA)
GO process: fatty acid biosynthetic process (IEA)
GO component: integral component of membrane (IEA)
Domains: 3-Oxoacyl-[acyl-carrier-protein (ACP)] synthase III C-terminal; FAE1/Type III polyketide synthase-like protein; Thiolase-like; Thiolase-like, subgroup; Very-long-chain 3-ketoacyl-CoA synthase